Reaction: glycine + ATP + L-cysteine = ADP + Gly-Cys + phosphate
Not balanced or not checked.

The same reaction in each source database:
- ModelSEED: ATP + Glycine + L-Cysteine = ADP + Phosphate + H+ + Gly-Cys

Names: L-amino acid ligase (Gly-Cys); LAAL9

Source identifiers: ModelSEED rxn09938
MetaNetX MNXR145402
